MAOA
Organism: Homo sapiens

Complexes listed under this subunit:
1. MAOA x2 [PDB; PDB:2bxr, PDB:2bxs]